Pathway: chorismate biosynthesis
Organism: Bradyrhizobium diazoefficiens (strain JCM 10833 / BCRC 13528 / IAM 13628 / NBRC 14792 / USDA 110)

Class: Metabolic intermediate biosynthesis

Sub-pathway: chorismate from D-erythrose 4-phosphate and phosphoenolpyruvate
Step 2 of 7: 3-dehydroquinate synthase, gene aroB (bll0187), UniProt Q89XW8, EC 4.2.3.4
  7-phospho-2-dehydro-3-deoxy-D-arabino-heptonate = 3-dehydroquinate + phosphate [RHEA:21968]
  Cofactors: NAD(+), Co(2+), Zn(2+)
  Location: Cytoplasm
  Function: Catalyzes the conversion of 3-deoxy-D-arabino-heptulosonate 7-phosphate (DAHP) to dehydroquinate (DHQ).
  Evidence for the pathway: by sequence model
Step 3 of 7: 3-dehydroquinate dehydratase 1, gene aroQ1 (bll4292), UniProt Q89MA1, EC 4.2.1.10
  3-dehydroquinate = 3-dehydroshikimate + H2O [RHEA:21096]
Step 3 of 7: 3-dehydroquinate dehydratase 2, gene aroQ2 (bll6386), UniProt Q89GF9, EC 4.2.1.10
  3-dehydroquinate = 3-dehydroshikimate + H2O [RHEA:21096]
Step 5 of 7: Shikimate kinase, gene aroK (bll0188), UniProt Q89XW7, EC 2.7.1.71
  shikimate + ATP = 3-phosphoshikimate + ADP + H(+) [RHEA:13121]
  Cofactors: Mg(2+)
  Location: Cytoplasm
  Evidence for the pathway: by sequence model
Step 6 of 7: 3-phosphoshikimate 1-carboxyvinyltransferase, gene aroA (blr0738), UniProt Q89WF2, EC 2.5.1.19
  3-phosphoshikimate + phosphoenolpyruvate => 5-O-(1-carboxyvinyl)-3-phosphoshikimate + phosphate [RHEA:21256]
  Location: Cytoplasm
  Function: Catalyzes the transfer of the enolpyruvyl moiety of phosphoenolpyruvate (PEP) to the 5-hydroxyl of shikimate-3-phosphate (S3P) to produce enolpyruvyl shikimate-3-phosphate and inorganic phosphate.
  Evidence for the pathway: by sequence model
Step 7 of 7: Chorismate synthase, gene aroC (blr2631), UniProt Q89RY1, EC 4.2.3.5
  5-O-(1-carboxyvinyl)-3-phosphoshikimate = chorismate + phosphate [RHEA:21020]
  Cofactors: FMNH2
  Function: Catalyzes the anti-1,4-elimination of the C-3 phosphate and the C-6 proR hydrogen from 5-enolpyruvylshikimate-3-phosphate (EPSP) to yield chorismate, which is the branch point compound that serves as the starting substrate for the three terminal pathways of aromatic amino acid biosynthesis. This reaction introduces a second double bond into the aromatic ring system.
  Evidence for the pathway: by sequence model
